The Glycophorin (GPh) Family (TC 8.A.168)

Transporter Classification Database family. Class 8: Accessory Factors Involved in Transport; subclass 8.A: Auxiliary transport proteins.

The Glycophorin (GPh) Family

Glycophorin A, GPhA or GPA, is the major intrinsic membrane protein of the erythrocyte (Blanchard 1990). The N-terminal glycosylated segment, which lies outside the erythrocyte membrane, has MN blood group receptor function (Altable and de la Serna 2021). This protein is important for the function of SLC4A1 (the anion exchanger (AE1, HCO3-:Cl- antiporter; also called Band 3, see TC# 2.A.31.1.1) and is required for high activity of SLC4A1. GPh may be involved in translocation of SLC4A1 to the plasma membrane (Cartron and Rahuel 1992. AE1 is the main erythroid Cl-/HCO3- transporter that supports CO2 transport. Glycophorin A (GPA), a component of AE1 complexes, facilitates AE1 expression and anion transport, but Glycophorin B (GPB) does not (Hsu et al. 2022).

GPA is a receptor for influenza virus and Hepatitis A virus, and it is a receptor for Plasmodium falciparum erythrocyte-binding antigen 175 (EBA-175) (see TC# 9.B.367.1.4); binding of EBA-175 is dependent on sialic acid residues of the O-linked glycans. Almost the entire populations of four transmembrane proteins, including glycophorin A, Band 2 (AI) and other erythrocyte membrane proteins, are immobilized by either the incorporation within large multiprotein complexes or entrapment within the protein network of the cortical spectrin cytoskeleton, preventing lateral diffusion (Kodippili et al. 2020). Folding and modulation of the helical conformation of Glycophorin A by point mutations have been studied, revealing the structural stability of GpA in a micellar environment, while taking secondary structural fluctuations into account (Lee et al. 2023).